Relations of Homo sapiens ATP6V1F in HumanCyc, through Pathway Commons
Pathway Commons derived these pairs by rule from the database's reactions. Any PMIDs belong to those reactions, and may not test the pair.

ATP6V1F catalyses a step that follows the step catalysed by AK1 [PMID 40615, 9572882, 9916796, 10888887, 11912132, 17662945 and 3 more]; AK2 [PMID 9572882, 9916796, 10888887, 18157129, 18632794, 19113919]; AK3 [PMID 9572882, 9916796, 10888887, 18157129, 18632794, 19113919]; AK4 [PMID 9572882, 9916796, 10888887, 18157129, 18632794, 19113919]; AK5 [PMID 9572882, 9916796, 10215863, 10888887, 18157129, 18632794 and 1 more]; AK7 [PMID 9572882, 9916796, 10888887, 18157129, 18632794, 19113919]; AK8 [PMID 9572882, 9916796, 10888887, 18157129, 18632794, 19113919]; DNM1 [PMID 9572882, 9916796, 10888887, 18157129, 18632794, 19113919]; DNM1L [PMID 9572882, 9916796, 10888887, 18157129, 18632794, 19113919]; DNM2 [PMID 9572882, 9916796, 10888887, 18157129, 18632794, 19113919]; DNM3 [PMID 9572882, 9916796, 10888887, 18157129, 18632794, 19113919]; GUK1 [PMID 177353, 211390, 6248551, 8663313, 9572882, 9916796 and 5 more]; LHPP [PMID 9572882, 9916796, 10888887, 18157129, 18632794, 19113919]; LSG1 [PMID 9572882, 9916796, 10888887, 18157129, 18632794, 19113919]; MTG1 [PMID 9572882, 9916796, 10888887, 18157129, 18632794, 19113919]; NADK [PMID 9572882, 9916796, 10888887, 11594753, 18157129, 18632794 and 1 more]; NAXD [PMID 9572882, 9916796, 10888887, 18157129, 18632794, 19113919 and 1 more]; NME1 [PMID 9572882, 9916796, 9924799, 10224039, 10888887, 12628346 and 3 more]; NME2 [PMID 9572882, 9916796, 9924799, 10224039, 10888887, 12628346 and 3 more]; NME2P1 [PMID 9572882, 9916796, 10888887, 18157129, 18632794, 19113919]; NME3 [PMID 9572882, 9916796, 10224039, 10888887, 12628346, 18157129 and 2 more]; NME4 [PMID 9098850, 9572882, 9916796, 10224039, 10888887, 12628346 and 3 more]; NME5 [PMID 9572882, 9916796, 10224039, 10888887, 12628346, 18157129 and 2 more]; NME6 [PMID 9572882, 9916796, 10224039, 10888887, 12628346, 18157129 and 2 more]; NME7 [PMID 9572882, 9916796, 10224039, 10888887, 12628346, 18157129 and 2 more].
ATP6V1F catalyses a step that follows the step catalysed by NOCT [PMID 9572882, 9916796, 10888887, 18157129, 18632794, 19113919 and 1 more]; NTPCR [PMID 9572882, 9916796, 10888887, 17291528, 18157129, 18632794 and 1 more]; PPA1 [PMID 9572882, 9916796, 10888887, 18157129, 18632794, 19113919]; PPA2 [PMID 9572882, 9916796, 10888887, 18157129, 18632794, 19113919]; PRUNE1 [PMID 9572882, 9916796, 10888887, 18157129, 18632794, 19113919].
ATP6V1F catalyses a step that precedes the step catalysed by ADCY1 [PMID 9572882, 9916796, 10888887, 18157129, 18632794, 19113919]; ADCY10 [PMID 9572882, 9916796, 10888887, 18157129, 18632794, 19113919]; ADCY2 [PMID 9572882, 9916796, 10888887, 18157129, 18632794, 19113919]; ADCY3 [PMID 9572882, 9916796, 10888887, 18157129, 18632794, 19113919]; ADCY4 [PMID 9572882, 9916796, 10888887, 18157129, 18632794, 19113919]; ADCY5 [PMID 9572882, 9916796, 10888887, 18157129, 18632794, 19113919]; ADCY6 [PMID 9572882, 9916796, 10888887, 18157129, 18632794, 19113919]; ADCY7 [PMID 9572882, 9916796, 10888887, 18157129, 18632794, 19113919]; ADCY8 [PMID 9572882, 9916796, 10888887, 18157129, 18632794, 19113919]; ADCY9 [PMID 9572882, 9916796, 10888887, 18157129, 18632794, 19113919]; CGAS [PMID 9572882, 9916796, 10888887, 18157129, 18632794, 19113919 and 1 more]; ENTPD1 [PMID 8529670, 8955160, 9572882, 9916796, 10888887, 18157129 and 2 more]; ENTPD3 [PMID 9572882, 9916796, 10888887, 18157129, 18632794, 19113919]; ENTPD8 [PMID 9572882, 9916796, 10888887, 18157129, 18632794, 19113919]; NADK [PMID 9572882, 9916796, 10888887, 11594753, 18157129, 18632794 and 1 more]; NME1 [PMID 9572882, 9916796, 9924799, 10224039, 10888887, 12628346 and 3 more]; NME2 [PMID 9572882, 9916796, 9924799, 10224039, 10888887, 12628346 and 3 more]; NME2P1 [PMID 9572882, 9916796, 10888887, 18157129, 18632794, 19113919]; NME3 [PMID 9572882, 9916796, 10224039, 10888887, 12628346, 18157129 and 2 more]; NME4 [PMID 9098850, 9572882, 9916796, 10224039, 10888887, 12628346 and 3 more]; NME5 [PMID 9572882, 9916796, 10224039, 10888887, 12628346, 18157129 and 2 more]; NME6 [PMID 9572882, 9916796, 10224039, 10888887, 12628346, 18157129 and 2 more]; NME7 [PMID 9572882, 9916796, 10224039, 10888887, 12628346, 18157129 and 2 more]; OAS1 [PMID 3753689, 9572882, 9916796, 10888887, 18157129, 18632794 and 1 more]; OAS2 [PMID 3350819, 9572882, 9916796, 10888887, 18157129, 18632794 and 1 more].
ATP6V1F catalyses a step that precedes the step catalysed by OAS3 [PMID 3350819, 9572882, 9880533, 9916796, 10888887, 18157129 and 2 more].